Inositol Phosphate Metabolism in Sinorhizobium meliloti 1021
Subsystem of OptFlux repository model iHZ565, a genome-scale metabolic model of Sinorhizobium meliloti 1021. It holds 7 reactions and 7 genes.

reaction | equation | compartment | EC | gene rule | PMID
INS2D: inositol 2-dehydrogenase | myo-Inositol + NAD+ -> 2-Inosose + H+ + NADH | cytosol | 1.1.1.18 | SM_b20899 | -
IND: inosose dehydratase | 2-Inosose <-> 3,5/4-trihydroxycyclohexa-1,2-dione + H2O | cytosol | 4.2.1.44 | SMc00433 | -
MSDODC: malonic semialdehyde oxidative decarboxylase | 3,5/4-trihydroxycyclohexa-1,2-dione + H2O -> 5-dehydro-2-deoxy-D-gluconate | cytosol | 3.7.1.- | SMc01166 | -
DGLCN: 5-deoxy-glucuronate isomerase | 5-dehydro-2-deoxy-D-gluconate -> DKH | cytosol | 5.3.1.- | SMc00432 | -
DDGLCN: 5-dehydro-2-deoxygluconokinase | ATP + DKH -> ADP + DKHP | cytosol | 2.7.1.92 | SMc01165 | -
DDPGLCN: 5-dehydro-2-deoxyphosphogluconate aldolase | DKHP -> Malonate semialdehyde + Dihydroxyacetone phosphate | cytosol | 4.1.2.29 | - | -
MMSAD3: methylmalonate-semialdehyde dehydrogenase (malonic semialdehyde) | CoA + Malonate semialdehyde + NAD+ -> Acetyl-CoA + CO2 + NADH | cytosol | 1.2.1.27 | (SMc00781) or (SMc02524) | -